Maintenance of Barrier Tissue Integrity by Unconventional Lymphocytes
Maintenance of Barrier Tissue Integrity by Unconventional Lymphocytes. Joshua R. Cox, et al. Front Immunol. 2021;12:670471. PMC8079635, F1

Roles of unconventional lymphocytes in intestinal repair. Gut ILC1 can produce MMP9 and TGFβ1 which contribute to extracellular matrix remodeling- a crucial part of repair. ILC2s become activated after exposure to IL-33 released by damaged epithelium, which results in their production of IL-13, which contributes to extracellular matrix remodeling and epithelial cell proliferation. Activated intestinal ILC2 also produce Areg which both enhances mucin production by epithelial cells increasing the mucus layer, and upregulates Claudin-1, increasing tight junction strength and reinforcing the barrier. Gut γδ T cells, or γδ IELs, can contribute to repair by the production of KGF which promotes epithelial proliferation, and via the production of AMPs such as RegIIIγ. In gut, the contribution of MAIT cells to healing responses remains relatively unknown, however these cells have been observed to respond similarly to human peripheral blood MAIT and can strengthen epithelial barrier integrity by inducing the tight junction protein, occludin, and by enhancing mucin expression to bolster the mucus layer. Intestinal ILC3s can become activated by PGE2, SCFAs, or IL-23 and IL-1β. Activated ILC3s produce IL-22 which promotes epithelial stem cell maintenance in a STAT3 dependent manner, and can also promote the DNA damage response. ILC3s can also promote epithelial cell proliferation via a Hippo/Yap-1 pathway downstream of gp130. The factors released by ILC3s which signal via gp130 are not known, but may be IL-6, Lif or Oncostatin M as these all signal via gp130-coupled receptors. Activated ILC3s also produce GM-CSF which contributes to M1 polarization of macrophages which inhibit healing, but also inhibit fibrosis which is associated with scar formation. ILC3s can produce IL-22 and IL-17 which promotes the production of AMPs and mucins by epithelial cells, but it is not known if these cells are the key producers of these cytokines in this context. Created with BioRender.com.

Possible Homo sapiens genes, matched automatically to the figure's text: MMP9, AREG, IL33, OSM, LIF, FURIN, CCL3
